Triglycerides
Gallus gallus, Comparative Toxicogenomics Database, MeSH D014280

Effects on cell and tissue processes:
- [[4-(6-bromo-1,3-benzodioxol-5-yl)-3a,4,5,9b-3H-cyclopenta(c)quinoline co-treated with bisphenol A] affects triglyceride metabolic process] which results in increased abundance of Triglycerides, in Hepatocytes, Cell Line, Tumor, Intracellular Space (PMID 37454720)
- [bisphenol A affects triglyceride metabolic process] which results in increased abundance of Triglycerides, in Liver (PMID 37454720)
- [bisphenol A affects triglyceride metabolic process] which results in increased abundance of Triglycerides, in Serum (PMID 37454720)
- [bisphenol A affects triglyceride metabolic process] which results in increased abundance of Triglycerides, in Hepatocytes, Cell Line, Tumor, Intracellular Space (PMID 37454720)
- [[Dietary Fats co-treated with bisphenol A] affects triglyceride metabolic process] which results in increased abundance of Triglycerides, in Abdominal Fat (PMID 33010594)
- [Folic Acid affects triglyceride metabolic process] which results in decreased abundance of Triglycerides, in Serum (PMID 31328769)
- [nuciferine affects triglyceride metabolic process] which results in decreased abundance of Triglycerides, in Plasma (PMID 33248627)
- [nuciferine affects triglyceride metabolic process] which results in decreased abundance of Triglycerides, in Liver (PMID 33248627)
